Caption: Metabolic pathway
Paper: Metabolic and Antioxidant Responses of Different Control Methods to the Interaction of Sorghum sudangrass hybrids-Colletotrichum boninense. Jingxuan Xu, et al. Int J Mol Sci. 2024 Sep;25(17). PMC11395580, F7
Pathway figure: Metabolic and Antioxidant Responses of Different Control Methods to the Interaction of Sorghum sudangrass hybrids-Colletotrichum boninense
